Functions of IL-1B signaling in cancer
IL-1 Family Members in Cancer; Two Sides to Every Story. Kevin J. Baker, et al. Front Immunol. 2019;10:1197. PMC6567883, F1

Functions of IL-1β signaling in cancer. The IL-1 signaling pathway is activated through the binding of IL-1α or IL-1β to the IL-1RI. This is followed by dimerization of IL-1R1 with IL-1RAcP. This interaction may be competitively inhibited by the IL-1RA and IL-38. Agonist binding is followed by engagement of further signaling intermediates with subsequent activation of transcription factors such as NF-κB and AP-1. Transcription of inflammatory genes is upregulated which may then result in pro-tumorigenic or anti-tumorigenic phenotypes.

Automatic matches of the figure's words to Homo sapiens gene names (unchecked): FOSB, IL1B, FOS, MAPK12, MYD88, MAPK1, IL1RN, IL1RAP, MAPK14, JUND, MAPK3, JUN, JUNB, FOSL2, FOSL1, MAPK13, MAPK10, MAPK11, MAPK9, MAPK8
